A KEGG organism pathway
Organism: Homo sapiens (human) (Eukaryotes > Animals > Mammals > Primates)

[Interactions and regulation]
Key: -> activation, -| inhibition, => induced expression, =| repressed expression, --- binding, -+- dissociation, ..> indirect effect, -/- lost interaction, ... state change.
[Protein]-N(epsilon)-(carboxymethyl)lysine/[Protein]-N(epsilon)-(carboxyethyl)lysine/[Protein]-pyrraline -> OLR1; AGER
AGER -> Hydrogen peroxide/Superoxide (indirect effect)
AGER -> the complex of RAC1 + CYBB/NOX1 + CYBA + NCF1 + NCF2 + NCF4 (indirect effect)
the complex of RAC1 + CYBB/NOX1 + CYBA + NCF1 + NCF2 + NCF4 -> Hydrogen peroxide/Superoxide
Hydrogen peroxide/Superoxide -> SRC (indirect effect)
SRC -> RAC1; CDC42; HRAS/KRAS/NRAS
SRC -> JAK2 (indirect effect)
JAK2 -> STAT3 (phosphorylation)
HRAS/KRAS/NRAS -> MAPK1/MAPK3; MAPK14 group (MAPK14, MAPK11, MAPK13, MAPK12)
MAPK14 group -> NFKB1/RELA (indirect effect)
NFKB1/RELA =| NOS3; BCL2
NFKB1/RELA -> SELE; SELP; ICAM1; VCAM1; CCL2; CXCL8; MMP1/MMP3/MMP9; FAS; IL1B; IL6; TNF
MAPK1/MAPK3 -> NFKB1/RELA (indirect effect)
CDC42 -> MAP2K7/MAP2K4; MAP2K3/MAP2K6
MAP2K3/MAP2K6 -> MAPK14 group (phosphorylation)
MAP2K7/MAP2K4 -> MAPK8/MAPK9/MAPK10 (phosphorylation)
MAPK8/MAPK9/MAPK10 -> FOS/JUN (phosphorylation)
FOS/JUN => CCL2; ICAM1; CXCL8
RAC1 -> MAP2K7/MAP2K4; MAP2K3/MAP2K6
OLR1 -> ROCK2
OLR1 --- ARHGEF1
OLR1 -> MAPK8/MAPK9/MAPK10; PRKCA; the complex of RAC1 + CYBB/NOX1 + CYBA + NCF1 + NCF2 + NCF4 (indirect effect)
ARHGEF1 -> MMP1; RHOA
MMP1 -> RHOA
RHOA -> ROCK2
ROCK2 -| NOS3 (phosphorylation)
PRKCA -> POU2F3/POU2F1/POU2F2 (indirect effect)
POU2F3/POU2F1/POU2F2 => OLR1; CD40; CD40LG
POU2F3/POU2F1/POU2F2 =| CYP1A1 group (CYP1A1, CYP2A6, CYP2A7, CYP2B6, CYP2C8, CYP2C9, CYP2J2)
MAPK8/MAPK9/MAPK10 -| SOD2 (indirect effect)
PIK3CA group (PIK3CA, PIK3CB, PIK3CD, PIK3R1, PIK3R2, PIK3R3, P3R3URF-PIK3R3) -> Phosphatidylinositol-3,4,5-trisphosphate
Phosphatidylinositol-3,4,5-trisphosphate -> AKT3/AKT1/AKT2
AKT3/AKT1/AKT2 -> BCL2L1; BCL2
AKT3/AKT1/AKT2 -> NOS3 (phosphorylation)
AKT3/AKT1/AKT2 -| BAX; BAD (phosphorylation)
HSPA1A group (HSPA1A, HSPA1B, HSPA1L, HSPA2, HSPA4, HSPA6, HSPA8, HSP90AA1, HSP90AB1, HSPD1, HSP90B1) -> TLR2
TLR2 -> the complex of MYD88 + TIRAP
NCF1 -> Hydrogen peroxide/Superoxide (indirect effect)
LBP --- CD14
CD14 -> TLR4
TLR4 -> the complex of MYD88 + TIRAP; TICAM2
TICAM2 -> TICAM1
TICAM1 -> the complex of TRAF3 + MIB2/MIB1
the complex of TRAF3 + MIB2/MIB1 -> TANK
TANK -> the complex of TBK1 + IKBKE
the complex of TBK1 + IKBKE -> IRF7; IRF3 (phosphorylation)
IRF7 => IFNA1 group (IFNA1, IFNA2, IFNA4, IFNA5, IFNA6, IFNA7, IFNA8, IFNA10, IFNA13, IFNA14, IFNA16, IFNA17, IFNA21, IFNB1)
IRF3 => IFNA1 group
LY96 --- TLR4
MYD88 -> the complex of IRAK1 + TRAF6 + IRAK4
TRAF6 -> the complex of MAP3K7 + TAB1 + TAB2
MAP3K7 -> CHUK/IKBKB/IKBKG; MAP2K3/MAP2K6; MAP2K7/MAP2K4 (phosphorylation)
CHUK/IKBKB/IKBKG phosphorylates NFKBIA
NFKB1/RELA => SELE; SELP; ICAM1; VCAM1; CCL2; CXCL8; MMP1/MMP3/MMP9; FAS; IL1B; IL6; TNF
CD36 --- LYN
LYN -> PTK2; VAV3/VAV1/VAV2
VAV3/VAV1/VAV2 -> RAC1
RAC1 -> the complex of CYBB/NOX1 + CYBA + NCF1 + NCF2 + NCF4
the complex of PPARG + RXRA/RXRB/RXRG => CD36; PPARG
TLR6/TLR2/TLR4 -> the complex of MYD88 + TIRAP
TLR6/TLR2/TLR4 -> MAPK1/MAPK3 (indirect effect)
MAPK1/MAPK3 -> RAP1A/RAP1B (indirect effect)
RAP1A/RAP1B -> RAC1
OLR1 -> the complex of CYBB/NOX1 + CYBA + NCF1 + NCF2 + NCF4 (indirect effect)
CYBA -> Hydrogen peroxide/Superoxide
Hydrogen peroxide/Superoxide -> NFKB1/RELA (indirect effect)
NFKB1/RELA => CCL5; CCL3L3/CCL3/CCL3L1; CXCL1/CXCL2/CXCL3; IL12A/IL12B; NLRP3; IL18; OLR1
MYD88 -> the complex of IRAK1 + TRAF6 + IRAK4
Calcium cation -> CAMK2A group (CAMK2A, CAMK2B, CAMK2D, CAMK2G)
CAMK2A group -> Hydrogen peroxide (indirect effect)
TRAF6 -> the complex of MAP3K7 + TAB1 + TAB2
the complex of MAP3K7 + TAB1 + TAB2 -> CHUK/IKBKB/IKBKG (phosphorylation)
NFKBIA -+- NFKB1/RELA
HSPA5 -| ATF6; EIF2AK3; ERN1
ERN1 -> TRAF2
TRAF2 -> MAP3K7; MAP3K5; XBP1
MAP3K5 -> MAPK8/MAPK9/MAPK10 (phosphorylation)
MAP3K7 -> NFKB1/RELA (indirect effect)
EIF2AK3 -> EIF2S1
EIF2S1 -> ATF4
ATF4 => DDIT3
DDIT3 => ERO1A
ERO1A -> ITPR1 (indirect effect)
NLRP3 --- PYCARD
PYCARD --- CASP1
CASP1 -> CASP1
CASP1 -> IL1B; IL18
TNFSF10 -> TNFRSF10B/TNFRSF10A
TNFRSF10B/TNFRSF10A -> CASP8 (indirect effect)
CASP8 -> BID; CASP6; CASP3; CASP7
VLDLR -> PIK3CA group
Phosphatidylinositol-3,4,5-trisphosphate -> PDPK1; PLCB1 group (PLCB1, PLCB2, PLCB3, PLCB4, PLCG1)
PLCB1 group -> D-myo-Inositol 1,4,5-trisphosphate
D-myo-Inositol 1,4,5-trisphosphate -| Calcium cation (indirect effect)
Calcium cation --- CALML6 group (CALML6, CALML5, CALM1, CALM2, CALM3, CALML3, CALML4)
CALML6 group -> PPP3CA group (PPP3CA, PPP3CB, PPP3CC, PPP3R1, PPP3R2)
PPP3CA group -> NFATC1/NFATC2/NFATC3 (dephosphorylation)
PDPK1 -> AKT3/AKT1/AKT2
AKT3/AKT1/AKT2 -| GSK3B (phosphorylation)
GSK3B -| NFATC1/NFATC2/NFATC3 (phosphorylation)
TNF -> TNFRSF1A
TNFRSF1A -> CASP8 (indirect effect)
FASLG -> FAS
FAS -> CASP8 (indirect effect)
OLR1 -| BCL2 (indirect effect)
OLR1 => BAX (indirect effect)
BCL2 -| BAX
CYCS -> CASP9
CYCS --- APAF1
CASP9 -> CASP6; CASP3; CASP7

[Genes]
AKT3 (10000): AKT serine/threonine kinase 3 [K04456; EC 2.7.11.1]
TANK (10010): TRAF family member associated NFKB activator [K12650]
TLR6 (10333): toll like receptor 6 [K10169]
VAV3 (10451): vav guanine nucleotide exchange factor 3 [K05730]
TAB1 (10454): TGF-beta activated kinase 1 (MAP3K7) binding protein 1 [K04403]
P3R3URF-PIK3R3 (110117499): P3R3URF-PIK3R3 readthrough [K02649]
NLRP3 (114548): NLR family pyrin domain containing 3 [K12800]
TIRAP (114609): TIR domain containing adaptor protein [K05403]
CHUK (1147): component of inhibitor of nuclear factor kappa B kinase complex [K04467; EC 2.7.11.10]
MIB2 (142678): MIB E3 ubiquitin protein ligase 2 [K10645; EC 2.3.2.27]
MAPK14 (1432): mitogen-activated protein kinase 14 [K04441; EC 2.7.11.24]
TICAM1 (148022): TIR domain containing adaptor molecule 1 [K05842]
CYBA (1535): cytochrome b-245 alpha chain [K08009]
CYBB (1536): cytochrome b-245 beta chain [K08008, K21421; EC 1.-.-.-]
CYP1A1 (1543): cytochrome P450 family 1 subfamily A member 1 [K07408; EC 1.14.14.1]
CYP2A6 (1548): cytochrome P450 family 2 subfamily A member 6 [K17683; EC 1.14.14.-]
CYP2A7 (1549): cytochrome P450 family 2 subfamily A member 7 [K17683; EC 1.14.14.-]
CYP2B6 (1555): cytochrome P450 family 2 subfamily B member 6 [K17709; EC 1.14.14.-]
CYP2C8 (1558): cytochrome P450 family 2 subfamily C member 8 [K17718; EC 1.14.14.1]
CYP2C9 (1559): cytochrome P450 family 2 subfamily C member 9 [K17719; EC 1.14.14.51, 1.14.14.52, 1.14.14.53, 1.14.14.-]
CYP2J2 (1573): cytochrome P450 family 2 subfamily J member 2 [K07418; EC 1.14.14.1, 1.14.14.73, 1.14.14.74, 1.14.14.75]
CALML6 (163688): calmodulin like 6 [K02183]
DDIT3 (1649): DNA damage inducible transcript 3 [K04452]
AGER (177): advanced glycosylation end-product specific receptor [K19722]
ABCA1 (19): ATP binding cassette subfamily A member 1 [K05641]
EIF2S1 (1965): eukaryotic translation initiation factor 2 subunit alpha [K03237]
AKT1 (207): AKT serine/threonine kinase 1 [K04456; EC 2.7.11.1]
AKT2 (208): AKT serine/threonine kinase 2 [K04456; EC 2.7.11.1]
ERN1 (2081): endoplasmic reticulum to nucleus signaling 1 [K08852; EC 2.7.11.1, 3.1.26.-]
ATF6 (22926): activating transcription factor 6 [K09054]
TAB2 (23118): TGF-beta activated kinase 1 (MAP3K7) binding protein 2 [K04404]
PLCB1 (23236): phospholipase C beta 1 [K05858; EC 3.1.4.11]
FOS (2353): Fos proto-oncogene, AP-1 transcription factor subunit [K04379]
LY96 (23643): lymphocyte antigen 96 [K05400]
POU2F3 (25833): POU class 2 homeobox 3 [K09364]
NOX1 (27035): NADPH oxidase 1 [K08008]
PYCARD (29108): PYD and CARD domain containing [K12799]
TBK1 (29110): TANK binding kinase 1 [K05410; EC 2.7.11.10]
CXCL1 (2919): C-X-C motif chemokine ligand 1 [K05505]
CXCL2 (2920): C-X-C motif chemokine ligand 2 [K05505]
CXCL3 (2921): C-X-C motif chemokine ligand 3 [K05505]
GSK3B (2932): glycogen synthase kinase 3 beta [K03083; EC 2.7.11.26]
ERO1A (30001): endoplasmic reticulum oxidoreductase 1 alpha [K10950; EC 1.8.4.-]
APAF1 (317): apoptotic peptidase activating factor 1 [K02084]
HRAS (3265): HRas proto-oncogene, GTPase [K02833]
HSPA1A (3303): heat shock protein family A (Hsp70) member 1A [K03283]
HSPA1B (3304): heat shock protein family A (Hsp70) member 1B [K03283]
HSPA1L (3305): heat shock protein family A (Hsp70) member 1 like [K03283]
HSPA2 (3306): heat shock protein family A (Hsp70) member 2 [K03283, K26598]
HSPA4 (3308): heat shock protein family A (Hsp70) member 4 [K09489]
HSPA5 (3309): heat shock protein family A (Hsp70) member 5 [K09490; EC 5.6.1.10]
HSPA6 (3310): heat shock protein family A (Hsp70) member 6 [K03283]
HSPA8 (3312): heat shock protein family A (Hsp70) member 8 [K03283]
HSP90AA1 (3320): heat shock protein 90 alpha family class A member 1 [K04079]
HSP90AB1 (3326): heat shock protein 90 alpha family class B member 1 [K04079]
HSPD1 (3329): heat shock protein family D (Hsp60) member 1 [K04077; EC 5.6.1.7]
APOA1 (335): apolipoprotein A1 [K08757]
APOA4 (337): apolipoprotein A4 [K08760]
APOB (338): apolipoprotein B [K14462]
ICAM1 (3383): intercellular adhesion molecule 1 [K06490]
IFNA1 (3439): interferon alpha 1 [K05414]
IFNA2 (3440): interferon alpha 2 [K05414]
IFNA4 (3441): interferon alpha 4 [K05414]
IFNA5 (3442): interferon alpha 5 [K05414]
IFNA6 (3443): interferon alpha 6 [K05414]
IFNA7 (3444): interferon alpha 7 [K05414]
IFNA8 (3445): interferon alpha 8 [K05414]
IFNA10 (3446): interferon alpha 10 [K05414]
IFNA13 (3447): interferon alpha 13 [K05414]
IFNA14 (3448): interferon alpha 14 [K05414]
IFNA16 (3449): interferon alpha 16 [K05414]
IFNA17 (3451): interferon alpha 17 [K05414]
IFNA21 (3452): interferon alpha 21 [K05414]
IFNB1 (3456): interferon beta 1 [K05415]
TICAM2 (353376): TIR domain containing adaptor molecule 2 [K05409]
FAS (355): Fas cell surface death receptor [K04390]
IKBKB (3551): inhibitor of nuclear factor kappa B kinase subunit beta [K07209; EC 2.7.11.10]
IL1B (3553): interleukin 1 beta [K04519]
FASLG (356): Fas ligand [K04389]
IL6 (3569): interleukin 6 [K05405]
CXCL8 (3576): C-X-C motif chemokine ligand 8 [K10030]
IL12A (3592): interleukin 12A [K05406]
IL12B (3593): interleukin 12B [K05425]
IL18 (3606): interleukin 18 [K05482]
IRAK1 (3654): interleukin 1 receptor associated kinase 1 [K04730; EC 2.7.11.1]
IRF3 (3661): interferon regulatory factor 3 [K05411]
IRF7 (3665): interferon regulatory factor 7 [K09447]
ITPR1 (3708): inositol 1,4,5-trisphosphate receptor type 1 [K04958]
JAK2 (3717): Janus kinase 2 [K04447; EC 2.7.10.2]
JUN (3725): Jun proto-oncogene, AP-1 transcription factor subunit [K04448]
KRAS (3845): KRAS proto-oncogene, GTPase [K07827]
RHOA (387): ras homolog family member A [K04513]
LBP (3929): lipopolysaccharide binding protein [K05399]
LDLR (3949): low density lipoprotein receptor [K12473]
LYN (4067): LYN proto-oncogene, Src family tyrosine kinase [K05854; EC 2.7.10.2]
CCL3L3 (414062): C-C motif chemokine ligand 3 like 3 [K05408]
MAP3K5 (4217): mitogen-activated protein kinase kinase kinase 5 [K04426; EC 2.7.11.25]
MMP1 (4312): matrix metallopeptidase 1 [K01388; EC 3.4.24.7]
MMP3 (4314): matrix metallopeptidase 3 [K01394; EC 3.4.24.17]
MMP9 (4318): matrix metallopeptidase 9 [K01403; EC 3.4.24.35]
MYD88 (4615): MYD88 innate immune signal transduction adaptor [K04729]
ATF4 (468): activating transcription factor 4 [K04374]
NCF2 (4688): neutrophil cytosolic factor 2 [K08010]
NCF4 (4689): neutrophil cytosolic factor 4 [K08012]
NFATC1 (4772): nuclear factor of activated T cells 1 [K04446]
NFATC2 (4773): nuclear factor of activated T cells 2 [K04446, K17332]
NFATC3 (4775): nuclear factor of activated T cells 3 [K04446, K17333]
NFE2L2 (4780): NFE2 like bZIP transcription factor 2 [K05638]
NFKB1 (4790): nuclear factor kappa B subunit 1 [K02580]
NFKBIA (4792): NFKB inhibitor alpha [K04734]
NOS3 (4846): nitric oxide synthase 3 [K13242; EC 1.14.13.39]
NRAS (4893): NRAS proto-oncogene, GTPase [K07828]
OLR1 (4973): oxidized low density lipoprotein receptor 1 [K08763]
IRAK4 (51135): interleukin 1 receptor associated kinase 4 [K04733; EC 2.7.11.1]
PDPK1 (5170): 3-phosphoinositide dependent protein kinase 1 [K06276; EC 2.7.11.1]
CALML5 (51806): calmodulin like 5 [K02183]
PIK3CA (5290): phosphatidylinositol-4,5-bisphosphate 3-kinase catalytic subunit alpha [K00922; EC 2.7.1.153]
PIK3CB (5291): phosphatidylinositol-4,5-bisphosphate 3-kinase catalytic subunit beta [K00922; EC 2.7.1.153]
PIK3CD (5293): phosphatidylinositol-4,5-bisphosphate 3-kinase catalytic subunit delta [K00922; EC 2.7.1.153]
PIK3R1 (5295): phosphoinositide-3-kinase regulatory subunit 1 [K02649]
PIK3R2 (5296): phosphoinositide-3-kinase regulatory subunit 2 [K02649]
PLCB2 (5330): phospholipase C beta 2 [K05858; EC 3.1.4.11]
PLCB3 (5331): phospholipase C beta 3 [K05858; EC 3.1.4.11]
PLCB4 (5332): phospholipase C beta 4 [K05858; EC 3.1.4.11]
PLCG1 (5335): phospholipase C gamma 1 [K01116; EC 3.1.4.11]
CYCS (54205): cytochrome c, somatic [K08738]
POU2F1 (5451): POU class 2 homeobox 1 [K09364]
POU2F2 (5452): POU class 2 homeobox 2 [K09364]
PPARG (5468): peroxisome proliferator activated receptor gamma [K08530]
PPP3CA (5530): protein phosphatase 3 catalytic subunit alpha [K04348; EC 3.1.3.16]
PPP3CB (5532): protein phosphatase 3 catalytic subunit beta [K04348; EC 3.1.3.16]
PPP3CC (5533): protein phosphatase 3 catalytic subunit gamma [K04348; EC 3.1.3.16]
PPP3R1 (5534): protein phosphatase 3 regulatory subunit B, alpha [K06268]
PPP3R2 (5535): protein phosphatase 3 regulatory subunit B, beta [K06268]
PRKCA (5578): protein kinase C alpha [K02677; EC 2.7.11.13]
MAPK1 (5594): mitogen-activated protein kinase 1 [K04371; EC 2.7.11.24]
MAPK3 (5595): mitogen-activated protein kinase 3 [K04371; EC 2.7.11.24]
MAPK8 (5599): mitogen-activated protein kinase 8 [K04440; EC 2.7.11.24]
MAPK11 (5600): mitogen-activated protein kinase 11 [K04441; EC 2.7.11.24]
MAPK9 (5601): mitogen-activated protein kinase 9 [K04440; EC 2.7.11.24]
MAPK10 (5602): mitogen-activated protein kinase 10 [K04440; EC 2.7.11.24]
MAPK13 (5603): mitogen-activated protein kinase 13 [K04441; EC 2.7.11.24]
MAP2K3 (5606): mitogen-activated protein kinase kinase 3 [K04432; EC 2.7.12.2]
MAP2K6 (5608): mitogen-activated protein kinase kinase 6 [K04433; EC 2.7.12.2]
MAP2K7 (5609): mitogen-activated protein kinase kinase 7 [K04431; EC 2.7.12.2]
BAD (572): BCL2 associated agonist of cell death [K02158]
PTK2 (5747): protein tyrosine kinase 2 [K05725; EC 2.7.10.2]
MIB1 (57534): MIB E3 ubiquitin protein ligase 1 [K10645; EC 2.3.2.27]
BAX (581): BCL2 associated X, apoptosis regulator [K02159]
RAC1 (5879): Rac family small GTPase 1 [K04392]
RAP1A (5906): RAP1A, member of RAS oncogene family [K04353]
RAP1B (5908): RAP1B, member of RAS oncogene family [K07836]
BCL2 (596): BCL2 apoptosis regulator [K02161]
RELA (5970): RELA proto-oncogene, NF-kB subunit [K04735]
BCL2L1 (598): BCL2 like 1 [K04570]
RXRA (6256): retinoid X receptor alpha [K08524]
RXRB (6257): retinoid X receptor beta [K08525]
RXRG (6258): retinoid X receptor gamma [K08526]
MAPK12 (6300): mitogen-activated protein kinase 12 [K04441; EC 2.7.11.24]
CCL2 (6347): C-C motif chemokine ligand 2 [K14624]
CCL3 (6348): C-C motif chemokine ligand 3 [K05408]
CCL3L1 (6349): C-C motif chemokine ligand 3 like 1 [K05408]
CCL5 (6352): C-C motif chemokine ligand 5 [K12499]
BID (637): BH3 interacting domain death agonist [K04726]
SELE (6401): selectin E [K06494]
SELP (6403): selectin P [K06496]
MAP2K4 (6416): mitogen-activated protein kinase kinase 4 [K04430; EC 2.7.12.2]
NCF1 (653361): neutrophil cytosolic factor 1 [K08011]
SOD2 (6648): superoxide dismutase 2 [K04564; EC 1.15.1.1]
SRC (6714): SRC proto-oncogene, non-receptor tyrosine kinase [K05704; EC 2.7.10.2]
STAT3 (6774): signal transducer and activator of transcription 3 [K04692]
MAP3K7 (6885): mitogen-activated protein kinase kinase kinase 7 [K04427; EC 2.7.11.25]
TLR2 (7097): toll like receptor 2 [K10159]
TLR4 (7099): toll like receptor 4 [K10160]
TNF (7124): tumor necrosis factor [K03156]
TNFRSF1A (7132): TNF receptor superfamily member 1A [K03158]
TP53 (7157): tumor protein p53 [K04451]
HSP90B1 (7184): heat shock protein 90 beta family member 1 [K09487]
TRAF2 (7186): TNF receptor associated factor 2 [K03173; EC 2.3.2.27]
TRAF3 (7187): TNF receptor associated factor 3 [K03174]
TRAF6 (7189): TNF receptor associated factor 6 [K03175; EC 2.3.2.27]
VAV1 (7409): vav guanine nucleotide exchange factor 1 [K05730]
VAV2 (7410): vav guanine nucleotide exchange factor 2 [K05730]
VCAM1 (7412): vascular cell adhesion molecule 1 [K06527]
VLDLR (7436): very low density lipoprotein receptor [K20053]
XBP1 (7494): X-box binding protein 1 [K09027]
CALM1 (801): calmodulin 1 [K02183]
CALM2 (805): calmodulin 2 [K02183]
CALM3 (808): calmodulin 3 [K02183]
CALML3 (810): calmodulin like 3 [K02183]
CAMK2A (815): calcium/calmodulin dependent protein kinase II alpha [K04515; EC 2.7.11.17]
CAMK2B (816): calcium/calmodulin dependent protein kinase II beta [K04515; EC 2.7.11.17]
CAMK2D (817): calcium/calmodulin dependent protein kinase II delta [K04515; EC 2.7.11.17]
CAMK2G (818): calcium/calmodulin dependent protein kinase II gamma [K04515; EC 2.7.11.17]
CASP1 (834): caspase 1 [K01370; EC 3.4.22.36]
CASP3 (836): caspase 3 [K02187; EC 3.4.22.56]
CASP6 (839): caspase 6 [K04396; EC 3.4.22.59]
CASP7 (840): caspase 7 [K04397; EC 3.4.22.60]
CASP8 (841): caspase 8 [K04398; EC 3.4.22.61]
CASP9 (842): caspase 9 [K04399; EC 3.4.22.62]
PIK3R3 (8503): phosphoinositide-3-kinase regulatory subunit 3 [K02649]
IKBKG (8517): inhibitor of nuclear factor kappa B kinase regulatory subunit gamma [K07210]
TNFSF10 (8743): TNF superfamily member 10 [K04721]
TNFRSF10B (8795): TNF receptor superfamily member 10b [K04722]
TNFRSF10A (8797): TNF receptor superfamily member 10a [K04722]
ARHGEF1 (9138): Rho guanine nucleotide exchange factor 1 [K12330]
CALML4 (91860): calmodulin like 4 [K02183]
CD14 (929): CD14 molecule [K04391]
EIF2AK3 (9451): eukaryotic translation initiation factor 2 alpha kinase 3 [K08860; EC 2.7.11.1]
ROCK2 (9475): Rho associated coiled-coil containing protein kinase 2 [K17388; EC 2.7.11.39]
CD36 (948): CD36 molecule (CD36 blood group) [K06259]
CD40 (958): CD40 molecule [K03160]
CD40LG (959): CD40 ligand [K03161]
ABCG1 (9619): ATP binding cassette subfamily G member 1 [K05679]
IKBKE (9641): inhibitor of nuclear factor kappa B kinase subunit epsilon [K07211; EC 2.7.11.10]
CDC42 (998): cell division cycle 42 [K04393]

[Compounds on the reference map, across all species]
Hydrogen peroxide; Calcium cation; Cholesterol; Lipopolysaccharide; Triacylglycerol; Superoxide; Phospholipid; D-myo-Inositol 1,4,5-trisphosphate; Cholesterol ester; Phosphatidylinositol-3,4,5-trisphosphate; [Protein]-N(epsilon)-(carboxymethyl)lysine; [Protein]-N(epsilon)-(carboxyethyl)lysine; [Protein]-pyrraline; [Protein]-pentosidine

This pathway is Lipid and atherosclerosis - Homo sapiens (human).
KEGG pathway hsa05417
Class: Human Diseases > Cardiovascular disease

Atherosclerosis is a chronic inflammatory disease marked by a narrowing of the arteries from lipid-rich plaques present within the walls of arterial blood vessels. It represents the root cause of the majority of cardiovascular diseases (CVDs) and their complications, including conditions such as coronary artery disease, myocardial infarction and stroke.  An elevated level of low density lipoprotein (LDL) cholesterol constitutes a major risk factor for genesis of atherosclerosis. LDL can accumulate within the blood vessel wall and undergo modification by oxidation. Oxidized LDL (oxLDL) leads to endothelial dysfunction leading to expression of adhesion molecules and recruitment of monocyte in subendothelial space. The monocytes proliferate, differentiate into macrophages, and take up the lipoproteins, forming cholesterol-engorged "foam cells." With the time, the foam cells die, leaving a 'necrotic core' of crystalline cholesterol and cell debris. Smooth muscle cells proliferate and migrate into the region, laying down a protective cap over the lesion. Lectin-like oxidized low-density lipoprotein receptor-1 (LOX-1), which mediates the recognition and internalization of oxLDL, is involved in all of these events critical in the pathogenesis of atherosclerosis.

[Diseases]
Atherosclerosis (H02505)

[Related pathways]
Calcium signaling pathway; p53 signaling pathway; Protein processing in endoplasmic reticulum; PI3K-Akt signaling pathway; Apoptosis; Toll-like receptor signaling pathway; NOD-like receptor signaling pathway; TNF signaling pathway; Leukocyte transendothelial migration; Fat digestion and absorption; Cholesterol metabolism; Fluid shear stress and atherosclerosis

[References]
Hopkins PN. Molecular biology of atherosclerosis. Physiol Rev 93:1317-542 (2013) doi:10.1152/physrev.00004.2012
Weber C and Noels H. Atherosclerosis: current pathogenesis and therapeutic options. Nat Med 17:1410-22 (2011) doi:10.1038/nm.2538
Tabas I et al. Recent insights into the cellular biology of atherosclerosis. J Cell Biol 209:13-22 (2015) doi:10.1083/jcb.201412052
Tall AR and Yvan-Charvet L. Cholesterol, inflammation and innate immunity. Nat Rev Immunol 15:104-16 (2015) doi:10.1038/nri3793
Kattoor AJ et al. LOX-1: Regulation, Signaling and Its Role in Atherosclerosis. Antioxidants (Basel) 8:218 (2019) doi:10.3390/antiox8070218
Mehta JL and Li D. Identification, regulation and function of a novel lectin-like oxidized low-density lipoprotein receptor. J Am Coll Cardiol 39:1429-35 (2002) doi:10.1016/s0735-1097(02)01803-x
Li D and Mehta JL. Intracellular signaling of LOX-1 in endothelial cell apoptosis. Circ Res 104:566-8 (2009) doi:10.1161/CIRCRESAHA.109.194209
Lubrano V and Balzan S. LOX-1 and ROS, inseparable factors in the process of endothelial damage. Free Radic Res 48:841-8 (2014) doi:10.3109/10715762.2014.929122
Xu S et al. LOX-1 in atherosclerosis: biological functions and pharmacological modifiers. Cell Mol Life Sci 70:2859-72 (2013) doi:10.1007/s00018-012-1194-z
Mitra S et al. Oxidized LDL, LOX-1 and atherosclerosis. Cardiovasc Drugs Ther 25:419-29 (2011) doi:10.1007/s10557-011-6341-5
Lu J et al. Oxidative stress and lectin-like ox-LDL-receptor LOX-1 in atherogenesis and tumorigenesis. Antioxid Redox Signal 15:2301-33 (2011) doi:10.1089/ars.2010.3792
Ou HC et al. EGCG protects against oxidized LDL-induced endothelial dysfunction by inhibiting LOX-1-mediated signaling. J Appl Physiol (1985) 108:1745-56 (2010) doi:10.1152/japplphysiol.00879.2009
Chen XP et al. Lectin-like oxidized low-density lipoprotein receptor-1, a new promising target for the therapy of atherosclerosis? Cardiovasc Drug Rev 25:146-61 (2007) doi:10.1111/j.1527-3466.2007.00009.x
Mattaliano MD et al. ROCK2 associates with lectin-like oxidized LDL receptor-1 and mediates oxidized LDL-induced IL-8 production. Am J Physiol Cell Physiol 298:C1180-7 (2010) doi:10.1152/ajpcell.00483.2009
Salvador B et al. Modulation of endothelial function by Toll like receptors. Pharmacol Res 108:46-56 (2016) doi:10.1016/j.phrs.2016.03.038
Moore KJ et al. Macrophages in atherosclerosis: a dynamic balance. Nat Rev Immunol 13:709-21 (2013) doi:10.1038/nri3520
Butoi E et al. Molecular and functional interactions among monocytes/macrophages and smooth muscle cells and their relevance for atherosclerosis. Crit Rev Eukaryot Gene Expr 24:341-55 (2014) doi:10.1615/critreveukaryotgeneexpr.2014012157
Sheedy FJ and Moore KJ. IL-1 signaling in atherosclerosis: sibling rivalry. Nat Immunol 14:1030-2 (2013) doi:10.1038/ni.2711
Moore KJ and Tabas I. Macrophages in the pathogenesis of atherosclerosis. Cell 145:341-55 (2011) doi:10.1016/j.cell.2011.04.005
Gui T et al. Diverse roles of macrophages in atherosclerosis: from inflammatory biology to biomarker discovery. Mediators Inflamm 2012:693083 (2012) doi:10.1155/2012/693083
Collot-Teixeira S et al. CD36 and macrophages in atherosclerosis. Cardiovasc Res 75:468-77 (2007) doi:10.1016/j.cardiores.2007.03.010
Park YM et al. CD36 modulates migration of mouse and human macrophages in response to oxidized LDL and may contribute to macrophage trapping in the arterial intima. J Clin Invest 119:136-45 (2009) doi:10.1172/JCI35535
Park YM. CD36, a scavenger receptor implicated in atherosclerosis. Exp Mol Med 46:e99 (2014) doi:10.1038/emm.2014.38
Seimon TA et al. Atherogenic lipids and lipoproteins trigger CD36-TLR2-dependent apoptosis in macrophages undergoing endoplasmic reticulum stress. Cell Metab 12:467-82 (2010) doi:10.1016/j.cmet.2010.09.010
Nimgulkar C et al. Combination of spices and herbal extract restores macrophage foam cell migration and abrogates the athero-inflammatory signalling cascade of atherogenesis. Vascul Pharmacol 72:53-63 (2015) doi:10.1016/j.vph.2015.02.014
Canton J et al. Scavenger receptors in homeostasis and immunity. Nat Rev Immunol 13:621-34 (2013) doi:10.1038/nri3515
Erridge C. The roles of Toll-like receptors in atherosclerosis. J Innate Immun 1:340-9 (2009) doi:10.1159/000191413
Seneviratne AN et al. Toll-like receptors and macrophage activation in atherosclerosis. Clin Chim Acta 413:3-14 (2012) doi:10.1016/j.cca.2011.08.021
Miller YI et al. Oxidation-specific epitopes are danger-associated molecular patterns recognized by pattern recognition receptors of innate immunity. Circ Res 108:235-48 (2011) doi:10.1161/CIRCRESAHA.110.223875
Tabas I. The role of endoplasmic reticulum stress in the progression of atherosclerosis. Circ Res 107:839-50 (2010) doi:10.1161/CIRCRESAHA.110.224766
Grootaert MOJ et al. Vascular smooth muscle cell death, autophagy and senescence in atherosclerosis. Cardiovasc Res 114:622-634 (2018) doi:10.1093/cvr/cvy007
Lipskaia L et al. Phosphatidylinositol 3-kinase and calcium-activated transcription pathways are required for VLDL-induced smooth muscle cell proliferation. Circ Res 92:1115-22 (2003) doi:10.1161/01.RES.0000074880.25540.D0
Cervantes Gracia K et al. CVD and Oxidative Stress. J Clin Med 6:E22 (2017) doi:10.3390/jcm6020022
Hansson GK and Hermansson A. The immune system in atherosclerosis. Nat Immunol 12:204-12 (2011) doi:10.1038/ni.2001
Roy H et al. Molecular genetics of atherosclerosis. Hum Genet 125:467-91 (2009) doi:10.1007/s00439-009-0654-5
Lusis AJ et al. Genetic basis of atherosclerosis: part I: new genes and pathways. Circulation 110:1868-73 (2004) doi:10.1161/01.CIR.0000143041.58692.CC
Lusis AJ et al. Genetics of atherosclerosis. Annu Rev Genomics Hum Genet 5:189-218 (2004) doi:10.1146/annurev.genom.5.061903.175930
